(6-4)DNA photolyase
EC 4.1.99.13
Class: Lyases > Carbon-carbon lyases > Other carbon-carbon lyases
Systematic name: (6-4) photoproduct pyrimidine-lyase
Also called: DNA photolyase; H64PRH; NF-10; phr (6-4); PL-(6-4); OtCPF1; (6-4) PHR; At64PHR

Reaction
* (6-4) photoproduct (in DNA) = 2 pyrimidine residues (in DNA)

Substrates
* (6-4) photoproduct (in DNA)

Products
* pyrimidine residues (in DNA)

Comment
* A flavoprotein (FAD). The overall repair reaction consists of two distinct steps, one of which is light-independent and the other one light-dependent. In the initial light-independent step, a 6-iminium ion is thought to be generated via proton transfer induced by two histidines highly conserved among the (6-4) photolyases. This intermediate spontaneously rearranges to form an oxetane intermediate by intramolecular nucleophilic attack. In the subsequent light-driven reaction, one electron is believed to be transferred from the fully reduced FAD cofactor (FADH-) to the oxetane intermediate thus forming a neutral FADH radical and an anionic oxetane radical, which spontaneously fractures. The excess electron is then back-transferred to the flavin radical restoring the fully reduced flavin cofactor and a pair of pyrimidine bases [2].

Orthologs
* (6-4)DNA photolyase (phrB, K06876)

History
* EC 4.1.99.13 created 2009

References
* Hitomi K et al. Functional motifs in the (6-4) photolyase crystal structure make a comparative framework for DNA repair photolyases and clock cryptochromes. Proc Natl Acad Sci U S A 106:6962-7 (2009) PMID:19359474
* Schleicher E et al. Electron nuclear double resonance differentiates complementary roles for active site histidines in (6-4) photolyase. J Biol Chem 282:4738-47 (2007) PMID:17164245
